Organism: Shigella flexneri

Sub-pathway: D-xylulose 5-phosphate from L-arabinose (bacterial route)
Step 1 of 3: L-arabinose isomerase, gene araA (S0059), UniProt Q7UDT4, EC 5.3.1.4
  beta-L-arabinopyranose = L-ribulose [RHEA:14821]
  Cofactors: Mn(2+)
  Evidence for the pathway: by sequence model
Step 2 of 3: Ribulokinase, gene araB (SF0058), UniProt Q83MG5, EC 2.7.1.16
  D-ribulose + ATP = D-ribulose 5-phosphate + ADP + H(+) [RHEA:17601]
  L-ribulose + ATP = L-ribulose 5-phosphate + ADP + H(+) [RHEA:22072]
  Evidence for the pathway: by sequence model

Pathway: L-arabinose degradation via L-ribulose (carbohydrate degradation) in Shigella flexneri.
